# prolyl aminopeptidase proline iminopeptidase (PA5080); also called pip; pap

Organism: Pseudomonas aeruginosa PAO1
Location: Cytoplasmic
General function: proteolysis
Specific function: aminopeptidase activity, peptidase activity

## Gene Ontology
Component: cytoplasm
Function: aminopeptidase activity; peptidase activity
Process: proteolysis